Organism: Anaplasma marginale (strain Florida)

Sub-pathway: CTP from UDP
Step 2 of 2: CTP synthase, gene pyrG (AMF_015), UniProt B9KHF1, EC 6.3.4.2
  UTP + L-glutamine + ATP + H2O = CTP + L-glutamate + ADP + phosphate + 2 H(+) [RHEA:26426]
  L-glutamine + H2O = L-glutamate + NH4(+) [RHEA:15889]
  UTP + NH4(+) + ATP = CTP + ADP + phosphate + 2 H(+) [RHEA:16597]
  Regulation: Allosterically activated by GTP, when glutamine is the substrate; GTP has no effect on the reaction when ammonia is the substrate. The allosteric effector GTP functions by stabilizing the protein conformation that binds the tetrahedral intermediate(s) formed during glutamine hydrolysis. Inhibited by the product CTP, via allosteric rather than competitive inhibition.
  Function: Catalyzes the ATP-dependent amination of UTP to CTP with either L-glutamine or ammonia as the source of nitrogen. Regulates intracellular CTP levels through interactions with the four ribonucleotide triphosphates.
  Evidence for the pathway: by sequence model

Pathway: CTP biosynthesis via de novo pathway (pyrimidine metabolism) in Anaplasma marginale (strain Florida).
